MNXR122993: sulfur carrier protein ThiS adenylyltransferase

Reaction: diphosphate + a carboxy-adenylated-[ThiS sulfur-carrier protein] = ATP + a [ThiS sulfur-carrier protein]
Not balanced or not checked.
EC numbers: 2.7.7.73 (sulfur carrier protein ThiS adenylyltransferase)

The same reaction in each source database:
- MetaCyc RXN-9789: a [ThiS sulfur-carrier protein] + ATP + H+ => a carboxy-adenylated-[ThiS sulfur-carrier protein] + diphosphate
